# SPON1
Type: protein
Organism: Homo sapiens
Identifier: Q9HCB6
Protein name: Spondin-1

Curated causal relations that act on it:
IRX1 (Iroquois-class homeodomain protein IRX-1) increases the expression of SPON1 by transcriptional regulation (indirect).
  Evidence (PMID 20440264; Homo sapiens, SGC-7901 cell): We identified a number of target genes by global microarray analysis after IRX1 transfection combined with real-time PCR and chromatin immunoprecipitation assay.  Upregulation of PTGS2, ANPEP, KDR, UGT8, INHBA, ERMAP, RALGPS1 and SPON1 was confirmed.